Glycan: Triacylated phosphatidyl-myo-inositol hexamannoside
KEGG glycan G13106
Also called: Ac1PIM6; (Man)6 (acyl)1 (Ino-P)1

Properties
- Composition: (Man)6 (acyl)1 (Ino-P)1

Pathways
- Lipoarabinomannan (LAM) biosynthesis (map00571)
- Metabolic pathways (map01100)
- Tuberculosis (map05152)

References
- Morita YS et al. Biosynthesis of mycobacterial phosphatidylinositol mannosides. Biochem J 378:589-97 (2004) PMID:14627436
